# hsa-let-7b-3p

Organism: Homo sapiens
Source: miRTarBase
Content: experimentally tested microRNA to target interactions; genes are those of the organism named

Repressed targets with strong evidence (3):
- ATG12 (autophagy related 12): Western blotting, Microarray, Immunoprecipitaion (IP), qRT-PCR (site CUACCUCC); PMID 33208444
- IGF1R (insulin like growth factor 1 receptor): Luciferase reporter assay, Western blotting, qRT-PCR; PMID 31819522
- CASP3 (caspase 3): Immunohistochemistry, Luciferase reporter assay, qRT-PCR, Western blot (site AGAACCACAUGAAG--CUCAAUCA); PMID 26296645

Weak evidence from CLASH, PMID 23622248 (2):
- LNPK (lunapark, ER junction formation factor)
- SYT4 (synaptotagmin 4)

Weak evidence from HITS-CLIP, PMID 19536157 (3):
- C1orf52 (chromosome 1 open reading frame 52)
- NDUFAF7 (NADH:ubiquinone oxidoreductase complex assembly factor 7)
- ZNF546 (zinc finger protein 546)

Weak evidence from HITS-CLIP, PMID 23313552 (13):
SFT2D3, TM4SF1, ITGA3, ALDH1A3, ANAPC16, ZNF800, SPAG9, MYOM2, MBNL1, RUFY2, SEMA4D, COPB2, KLF10

Weak evidence from HITS-CLIP, PMID 23706177 (2):
RS1 DIP2A

Weak evidence from HITS-CLIP, PMID 23824327 (14):
AFAP1, BRPF3, CD99, DUSP6, GPRIN3, GREM1, MSH6, PAPOLG, PHKA1, POLA2, PURA, RUVBL2, USF3, ZNF585A

Weak evidence from HITS-CLIP, PMID 27418678 (2):
CNKSR2, LANCL3

Weak evidence from PAR-CLIP, HITS-CLIP, PMID 21572407 (1):
GABRG1

Weak evidence from PAR-CLIP, PMID 20371350 (16):
- PGGT1B (protein geranylgeranyltransferase type I subunit beta)
- TES (testin LIM domain protein)
- RNF11 (ring finger protein 11)
- ZNF181 (zinc finger protein 181)
- RPS16 (ribosomal protein S16)
- DLX2 (distal-less homeobox 2)
- KANSL1L (KAT8 regulatory NSL complex subunit 1 like)
- HMGB2 (high mobility group box 2)
- NOLC1 (nucleolar and coiled-body phosphoprotein 1)
- WNK1 (WNK lysine deficient protein kinase 1)
- MRPL35 (mitochondrial ribosomal protein L35)
- TTC33 (tetratricopeptide repeat domain 33)
- EIF4A2 (eukaryotic translation initiation factor 4A2)
- GSK3B (glycogen synthase kinase 3 beta)
- MDM2 (MDM2 proto-oncogene)
- CSTF2 (cleavage stimulation factor subunit 2)

Weak evidence from PAR-CLIP, PMID 21572407 (18):
AASDHPPT, ACP1, CDKN1B, DSG2, HBP1, MGAT4C, NCOA7, PCTP, RBM12B, RORA, SIPA1L2, SLC16A14, SLC35A5, SYF2, TOR1AIP2, VEZF1, ZNF136, ZNF264

Weak evidence from PAR-CLIP, PMID 22012620 (9):
ABCC4 ALG10B BRI3BP LDLR OCIAD1 PPIL3 PPP1R10 TP53INP1 ZNF256

Weak evidence from PAR-CLIP, PMID 22100165 (1):
- HAT1 (histone acetyltransferase 1)

Weak evidence from PAR-CLIP, PMID 22291592 (2):
- ACVR2B (activin A receptor type 2B)
- BTG1 (BTG anti-proliferation factor 1)

Weak evidence from PAR-CLIP, PMID 23446348 (15):
- ADH1B (alcohol dehydrogenase 1B (class I), beta polypeptide)
- ARID1B (AT-rich interaction domain 1B)
- ASB11 (ankyrin repeat and SOCS box containing 11)
- CREB1 (cAMP responsive element binding protein 1)
- E2F8 (E2F transcription factor 8)
- FZD5 (frizzled class receptor 5)
- KLHL15 (kelch like family member 15)
- LCOR (ligand dependent nuclear receptor corepressor)
- MYADM (myeloid associated differentiation marker)
- NRBF2 (nuclear receptor binding factor 2)
- PHF8 (PHD finger protein 8)
- SENP1 (SUMO specific peptidase 1)
- UBXN2B (UBX domain protein 2B)
- WEE1 (WEE1 G2 checkpoint kinase)
- ZNF652 (zinc finger protein 652)

Weak evidence from PAR-CLIP, PMID 23592263 (9):
- ARAP2 (ArfGAP with RhoGAP domain, ankyrin repeat and PH domain 2)
- CREBRF (CREB3 regulatory factor)
- IRF2BP2 (interferon regulatory factor 2 binding protein 2)
- MSMO1 (methylsterol monooxygenase 1)
- MTFR1 (mitochondrial fission regulator 1)
- PPIL4 (peptidylprolyl isomerase like 4)
- SEC24A (SEC24 homolog A, COPII component)
- SHOC2 (SHOC2 leucine rich repeat scaffold protein)
- SRI (sorcin)

Weak evidence from PAR-CLIP, PMID 24398324 (1):
CREBZF

Weak evidence from PAR-CLIP, PMID 26701625 (3):
- SGMS1 (sphingomyelin synthase 1)
- HNRNPU (heterogeneous nuclear ribonucleoprotein U)
- EN1 (engrailed homeobox 1)

Weak evidence from PAR-CLIP, PMID 27292025 (3):
LRRC75A, LUZP1, SMAD2

Weak evidence from qRT-PCR, PMID 26535691 (1):
- FGF5 (fibroblast growth factor 5)
